formamide
Drosophila melanogaster, Comparative Toxicogenomics Database, MeSH C031066

Formamide results in increased expression of mRNA:
- lncRNA:Hsromega (PMID 9364937)
